Social behavior enabled by dhx30 Drer
GO-CAM causal activity model. Organism: Danio rerio.
Gene products: dhx30

Activities:
1. activity of dhx30 [mutant phenotype: PMID 34020708]
   is causally upstream of or within regulation of cellular response to heat [mutant phenotype: PMID 34020708]
2. activity of dhx30 [mutant phenotype: PMID 34020708]
   is causally upstream of or within regulation of circadian sleep/wake cycle [mutant phenotype: PMID 34020708]
3. activity of dhx30 [mutant phenotype: PMID 34020708]
   is causally upstream of or within social behavior [mutant phenotype: PMID 34020708]